Reaction: L-Tryptophan + Fe2+ + Heme + Indoleamine 2,3-dioxygenase <-> Enzyme-ferrous Fe(II) heme-Tryptophan complex (SABIO-RK)

Homo sapiens: indoleamine 2,3-dioxygenase (EC 1.13.11.52), IDO1 (P14902). Source: Spectroscopic studies of ligand and substrate binding to human indoleamine 2,3-dioxygenase (PMID 20476772).
  Fe2+ + Indoleamine 2,3-dioxygenase + Heme + L-Tryptophan => Enzyme-ferrous Fe(II) heme-Tryptophan complex
Oryctolagus cuniculus: indoleamine 2,3-dioxygenase (EC 1.13.11.52), G1SJI2. Source: Indoleamine 2,3-dioxygenase. Equilibrium studies of the tryptophan binding to the ferric, ferrous, and CO- bound enzymes (PMID 7354029).
  Heme + Fe2+ + L-Tryptophan + Indoleamine 2,3-dioxygenase => Enzyme-ferrous Fe(II) heme-Tryptophan complex; tissue meningioma cell
  Fe2+ + Heme + Indoleamine 2,3-dioxygenase + L-Tryptophan => Enzyme-ferrous Fe(II) heme-Tryptophan complex; tissue meningioma cell
  L-Tryptophan + Indoleamine 2,3-dioxygenase + Fe2+ + Heme => Enzyme-ferrous Fe(II) heme-Tryptophan complex; tissue meningioma cell